Dexfenfluramine (INN)
KEGG drug D07805

Properties:
Formula: C12H16F3N
Exact mass: 231.1235
Mol weight: 231.26

Efficacy:
Appetite suppressant, Serotonin reuptake inhibitor

Targets:
SLC6A4 (HTT)

Pathways of the targets:
Serotonergic synapse (hsa04726)

Metabolism:
Enzyme: CYP2D6

Class:
Gastrointestinal agent
DG01705  Anoretic
DG01704  Phenethylamine anorexic
Metabolizing enzyme substrate
DG01644  CYP2D6 substrate

Classification:
Anatomical Therapeutic Chemical (ATC) classification > A ALIMENTARY TRACT AND METABOLISM > A08 ANTIOBESITY PREPARATIONS, EXCL. DIET PRODUCTS > A08A ANTIOBESITY PREPARATIONS, EXCL. DIET PRODUCTS > A08AA Centrally acting antiobesity products > A08AA04 Dexfenfluramine
Drug groups > Gastrointestinal agent > DG01705  Anoretic > DG01704  Phenethylamine anorexic > DG00105  Dexfenfluramine
Drug groups > Metabolizing enzyme substrate > DG01644  CYP2D6 substrate > DG00105  Dexfenfluramine
Target-based classification of drugs > Transporters > Solute carrier family > SLC6 > SLC6A4 (HTT)
Drug metabolizing enzymes and transporters [br08309.html] > Drug metabolizing enzymes

Comment:
ATC code: A08AA04
Chemical structure group: DG00105

Cross-references:
CAS: 3239-44-9
PubChem: 96024502
LigandBox: D07805
NIKKAJI: J13.711A
